Automatic matches of the figure's words to Homo sapiens gene names (unchecked): ACE2, SKP2, NLRP3, BECN1, IL1B, TF

Caption: Schematic summary of SARS‐CoV‐2 entry into host cells, replication, effect on host cells, and postulated effects of statins. ACE2 and CD147 are located in the plasma membrane, associated with lipid rafts, and can act as SARS‐CoV‐2 receptors. Statins, by inhibiting cholesterol synthesis, can modify the composition of lipid rafts. Statins can also down‐regulate CD147 expression and its translocation to the cell surface. Autophagy in host cells is altered during SARS‐CoV‐2 infection, by a mechanism that involves SKP2 up‐regulation and subsequent BECN1 degradation. Statins decrease SKP2 levels and induce BECN1 and LC3 II synthesis, which trigger autophagy activation. Another process modulated by SARSCoV‐2 is the activation of the NF‐κB pathway leading to proinflammatory cytokine synthesis, including IL‐6, and NLRP3 inflammasome activation. Statins can down‐regulate NF‐κB pathway activation, proinflammatory cytokine synthesis, and NLRP3 inflammasome activation. Anti‐thrombotic effects of statins by TF modulation could also be beneficial in COVID‐19 patients. Purple, discontinuous lines: viral entry and release. Black lines: cell processes. Green lines: positive regulation of the process. Red lines: negative regulation of the process. Continuous green or red lines: process regulated by statins. Discontinuous green or red lines: process regulated by virus. Viral proteins: EP, envelope protein; NP, nucleocapsid protein; MP, membrane protein; SP: spike protein. *Targets of specific ongoing clinical trials against COVID‐19
Paper: Statins: Could an old friend help in the fight against COVID‐19?. Raul R. Rodrigues‐Diez, et al. Br J Pharmacol. 2020 Nov;177(21):4873-4886. PMC7323198, FIGURE 2
Pathway figure: Schematic summary of SARS‐CoV‐2 entry into host cells, replication, effect on host cells, and postulated effects of statins
